Reaction: UDP (MNXM1102128) + 2 H(+) (MNXM1) + 2',3,4,4',6'-pentahydroxychalcone 4'-O-beta-D-glucoside (MNXM4767) = UDP-alpha-D-glucose (MNXM1364019) + trans-2',3,4,4',6'-pentahydroxychalcone (MNXM1371364)
Mass and charge balanced.
Compounds:
- UDP (MNXM1102128; chebi:58223), C9H11N2O12P2, charge -3, SMILES O=C1C=CN([C@@H]2O[C@H](COP(=O)([O-])OP(=O)([O-])[O-])[C@@H](O)[C@H]2O)C(=O)N1
- H(+) (MNXM1; mnx:PROTON), H, charge 1, SMILES [H+]
- 2',3,4,4',6'-pentahydroxychalcone 4'-O-beta-D-glucoside (MNXM4767; chebi:77622), C21H21O11, charge -1, SMILES O=C(/C=C/C1=CC=C(O)C(O)=C1)C1=C(O)C=C(O[C@@H]2O[C@H](CO)[C@@H](O)[C@H](O)[C@H]2O)C=C1[O-]
- UDP-alpha-D-glucose (MNXM1364019; chebi:58885), C15H22N2O17P2, charge -2, SMILES O=C1C=CN([C@@H]2O[C@H](COP(=O)([O-])OP(=O)([O-])O[C@H]3O[C@H](CO)[C@@H](O)[C@H](O)[C@H]3O)[C@@H](O)[C@H]2O)C(=O)N1
- trans-2',3,4,4',6'-pentahydroxychalcone (MNXM1371364; chebi:48967), C15H12O6, charge 0, SMILES O=C(/C=C/C1=CC=C(O)C(O)=C1)C1=C(O)C=C(O)C=C1O

The same reaction in each source database:
- KEGG: Eriodictyol chalcone + UDP-glucose <=> 2',3,4,4',6'-Peptahydroxychalcone 4'-O-glucoside + UDP
- MetaCyc: UDP-alpha-D-glucose + 2',3,4,4',6'-pentahydroxychalcone => H+ + 2',3,4,4',6'-pentahydroxychalcone 4'-O-beta-D-glucoside + UDP
- ModelSEED: Eriodictyol chalcone + UDP-GLUCOSE = UDP + pentahydroxychalcone 4'-O-glucoside
- ModelSEED: UDP-glucose + Eriodictyol chalcone = UDP + pentahydroxychalcone 4'-O-glucoside
- ModelSEED: UDP-glucose + Eriodictyol chalcone = UDP + PHC 4'-O-glucoside

Names: UDP-alpha-D-glucose:2',3,4,4',6'-pentahydroxychalcone 4'-O-beta-D-glucosyltransferase; RXN-8455.c; RXN-8455.c.metaexp.CPD-12575; chalcone 4'-O-glucosyltransferase
EC numbers: 2.4.1.-; 2.4.1.286 (chalcone 4'-O-glucosyltransferase)
Source identifiers: KEGG R08007, MetaCyc RXN-8455, ModelSEED rxn24936, ModelSEED rxn37356, ModelSEED rxn39883
MetaNetX MNXR197581
